RHEA:49956: 5,10-dihydrophenazine 1-carboxylate + O2 = phenazine-1-carboxylate + H2O2

Left side:
- 5,10-dihydrophenazine 1-carboxylate [5,10-dihydrophenazine-1-carboxylate]: CHEBI:78312; formula C13H9N2O2, charge -1; SMILES O=C([O-])c1cccc2c1Nc1ccccc1N2
- O2 [dioxygen]: CHEBI:15379; formula O2, charge 0; SMILES O=O
Right side:
- phenazine-1-carboxylate: CHEBI:62248; formula C13H7N2O2, charge -1; SMILES O=C([O-])c1cccc2nc3ccccc3nc12
- H2O2 [hydrogen peroxide]: CHEBI:16240; formula H2O2, charge 0; SMILES OO
Reaction SMILES (left to right): O=C([O-])C1=CC=CC2=C1NC1=C(C=CC=C1)N2.O=O>>O=C([O-])C1=CC=C/C2=N/C3=C(C=CC=C3)/N=C\12.[H]OO[H]
Status: approved, chemically balanced.
Cross-references: MetaCyc RXN-17694; KEGG R11577
Comment: This reaction can occur spontaneously, no enzyme is required.

Literature: PMID:23897464
